Cinnarizine
Mus musculus, Comparative Toxicogenomics Database, MeSH D002936

Cinnarizine binds to protein:
- Drd2 (PMID 11180191)

Interactions in context:
- PRKN results in decreased susceptibility to Cinnarizine (PMID 15993444)
